Reaction: reduced cytochrome P450 + tetradecanoate + O2 = omega hydroxy tetradecanoate (n-C14:0) + oxidized cytochrome P450 + H2O
Not balanced or not checked.

The same reaction in each source database:
- ModelSEED: O2 + Myristic acid + Reduced flavoprotein (cytochrome P-450) = H2O + Oxidized flavoprotein (cytochrome P-450) + omega hydroxy tetradecanoate (n-C14:0)

Names: fatty acid omega-hydroxylase (14:0); R_FAH140

Source identifiers: ModelSEED rxn34749
MetaNetX MNXR180697
